# C1z-C8y:O2x-*:C2y+C2y+C5x-C8y+C8y+C5a; C5x-C8y:*-*:C2x+C2x+O5x-C8x+C8x+O1a; O2x-O1a:C1z-*:C8y-C8y
KEGG reaction class RC02323 (atom-type changes at the reaction centre, the different atoms and the matched atoms)

Substrate-product pairs:
Sulochrin / (+)-Bisdechlorogeodin
Sulochrin / (-)-Bisdechlorogeodin

Reactions:
Oxygen + 2 Sulochrin <=> 2 (+)-Bisdechlorogeodin + 2 H2O (R00060)
Oxygen + 2 Sulochrin <=> 2 (-)-Bisdechlorogeodin + 2 H2O (R00061)
